# Teneurin transmembrane protein family
Organism: Homo sapiens
Source: HGNC, mainclass

Members (4):
- TENM1, TENM2, TENM3, TENM4